Target: BANP
Organism: Homo sapiens
Identifier: Q8N9N5
Protein name: Protein BANP

Regulation collected from pathway and interaction resources:
MAPK1 (Mitogen-activated protein kinase 1) acts on BANP [PhosphoSite, iPTMnet; PMID 26080397]
Signalling regulators without a cited paper, each acts on BANP: MAPK3 [PhosphoSite, iPTMnet]
AR (Androgen receptor) regulates transcription of BANP [HTRIdb; PMID 20610535]
STAT6 (Signal transducer and activator of transcription 6) regulates transcription of BANP [PAZAR; PMID 21828071]
hsa-miR-320a-3p targets the mRNA of BANP [ncRDeathDB; PMID 23876508]
Phosphorylation at Thr337 by MAPK3 [PhosphoSite]; MAPK1 [PhosphoSite]
Phosphorylation at Thr352 by MAPK3 [PhosphoSite]; MAPK1 [PhosphoSite]
Binding partners, no direction known: ALAS2 [HINT, HuRI, InnateDB, IntAct; PMID 25910212, 25416956, 32296183]; BANP [HINT, HuRI, IntAct; PMID 26871637, 37086783, 32296183]; C1orf94 [HINT, IntAct; PMID 26871637, 25416956, 31515488]; CEP76 [HINT, HuRI; PMID 26871637]; CRX [HINT, HuRI, IntAct; PMID 26871637, 32296183]; FAM117B [HuRI, IntAct; PMID 31515488, 32296183]; FARS2 [HuRI, IntAct; PMID 32296183]; FHL2 [HINT, HuRI, IntAct; PMID 26871637, 33961781, 25416956, 31515488, 32296183]; FHL5 [HINT, HuRI; PMID 26871637]; L3MBTL3 [HINT, IntAct; PMID 26871637, 25416956, 31515488]; LMO3 [HuRI, IntAct; PMID 32296183, 32814053]; MDFI [HINT, HuRI, IntAct; PMID 26871637, 32296183]; NEDD9 [HuRI, IntAct; PMID 21516116, 25416956]; NMNAT1 [HINT, HuRI, IntAct; PMID 26871637, 32296183]; PHF21A [HuRI, IntAct; PMID 25416956, 31515488, 32296183]; POGZ [HINT, HuRI, IntAct; PMID 26871637, 31515488, 32296183]; PRKAB2 [HuRI, IntAct; PMID 24722188, 31515488, 32296183]; PRR20A [HINT, HuRI; PMID 26871637]; RAB3IP [HINT, HuRI, IntAct; PMID 26871637, 32296183]; REL [HINT, HuRI, IntAct; PMID 26871637, 32296183]; SNRPB [HINT, HuRI; PMID 33961781]; SP2 [HuRI, IntAct; PMID 21516116, 25416956]; TNXB [HuRI, IntAct; PMID 21516116, 25416956]; TOX4 [HINT, HuRI, IntAct; PMID 26871637, 32296183]; TP53 [HINT, HPRD; PMID 19303885, 20075864, 12494467, 15701641]; TRAF2 [HINT, HPRD, HuRI, IntAct, SPIKE; PMID 26871637, 16189514, 25416956, 16713569]; TRAF4 [HINT, HuRI, IntAct; PMID 26871637, 32296183]; TROAP [HINT, IntAct; PMID 33961781, 25416956]; VMAC [HINT, HuRI, IntAct; PMID 33961781, 28514442, 32296183]

Intercellular roles and location: intracellular